Flavonoid metabolic pathway in B
Functional characterization of BbCHI3 in regulating flavonoid biosynthesis and abiotic stress tolerance in Blumea balsamifera. Shan Sha, et al. BMC Plant Biol. 2026;26(NA). PMC13224582, F1

Flavonoid metabolic pathway in B. balsamifera
